ModelSEED biochemistry: compounds

beta-D-glucosyl-N-(9Z-octadecenoyl)-sphing-4E-enine (cpd37947): formula C42H79NO8, charge 0; SMILES CCCCCCCC/C=C\CCCCCCCC(=O)N[C@@H](CO[C@@H]1O[C@H](CO)[C@@H](O)[C@H](O)[C@H]1O)[C@H](O)/C=C/CCCCCCCCCCCCC; InChIKey MVGFIPNJBNBHNC-HVFXMTMESA-N; synonyms (9Z)-N-[(2S,3R,4E)-1-(beta-D-glucopyranosyloxy)-3-hydroxyoctadec-4-en-2-yl]octadec-9-enamide; GlcCer(d18:1/18:1(9Z)); Glucosylceramide (d18:1/9Z-18:1); N-(9Z-octadecenoyl)-1-beta-glucosyl-sphing-4-enine; beta-D-glucosyl-N-(oleoyl)sphing-4-enine; beta-D-glucosyl-N-[(9Z)-octadecenoyl]-octadecasphing-4-enine; beta-D-glucosyl-N-[(9Z)-octadecenoyl]-octadecasphingosine; ChEBI 139140; reaction: Cholesterol + beta-D-glucosyl-N-(9Z-octadecenoyl)-sphing-4E-enine <=> Cholesteryl-beta-D-glucoside + N-(9Z-octadecenoyl)-sphing-4-enine (rxn54446)
(S,S)-3-(9Z-octadecenoyl)-sn-glycero-1-phospho-(3'-(9Z-octadecenoyl)-1'-sn-glycerol) (cpd37948): formula C42H78O10P, charge -1; SMILES CCCCCCCC/C=C\CCCCCCCC(=O)OC[C@H](O)COP(=O)([O-])OC[C@@H](O)COC(=O)CCCCCCC/C=C\CCCCCCCC; InChIKey GNCZTBXGLUHKAP-JOZUOZHYSA-M; synonyms (S,S) 18:1(9Z) BMP(1-); (S,S)-bis-(3-oleoyl-sn-glycero)-1-phosphate(1-); (S,S)-bis-[3-(9Z-octadecenoyl)-2-lyso-sn-glycero]-1-phosphate(1-); (S,S)-bis-[3-(9Z-octadecenoyl)]-1-phosphate(1-); bis[(2S)-2-hydroxy-3-{[(9Z)-octadec-9-enoyl]oxy}propyl] phosphate; ChEBI 139150; reaction: H2O + (S,S)-3-(9Z-octadecenoyl)-sn-glycero-1-phospho-(3'-(9Z-octadecenoyl)-1'-sn-glycerol) => H+ + Oleate + (S,S)-3-(9Z-octadecenoyl)-sn-glycero-1-phospho-(1'-sn-glycerol) (rxn53951)
(S,S)-3-(9Z-octadecenoyl)-sn-glycero-1-phospho-(1'-sn-glycerol) (cpd37949): formula C24H46O9P, charge -1; SMILES CCCCCCCC/C=C\CCCCCCCC(=O)OC[C@H](O)COP(=O)([O-])OC[C@@H](O)CO; InChIKey FQQQKGAFQIIGLQ-RXWKEIDKSA-M; synonyms (2S)-2,3-dihydroxypropyl (2S)-2-hydroxy-3-{[(9Z)-octadec-9-enoyl]oxy}propyl phosphate; (S,S)-3-[(9Z)-octadecenoyl]glycero-1-phospho-1'-glycerol(1-); (S,S)-3-oleoyl-sn-glycero-1-phospho-(1'-sn-glycerol)(1-); ChEBI 139152; reaction: H2O + (S,S)-3-(9Z-octadecenoyl)-sn-glycero-1-phospho-(3'-(9Z-octadecenoyl)-1'-sn-glycerol) => H+ + Oleate + (S,S)-3-(9Z-octadecenoyl)-sn-glycero-1-phospho-(1'-sn-glycerol) (rxn53951)
(S,S)-2-(9Z-octadecenoyl)-sn-glycero-1-phospho-(2'-(9Z-octadecenoyl)-1'-sn-glycerol) (cpd37950): formula C42H78O10P, charge -1; SMILES CCCCCCCC/C=C\CCCCCCCC(=O)O[C@@H](CO)COP(=O)([O-])OC[C@H](CO)OC(=O)CCCCCCC/C=C\CCCCCCCC; InChIKey ZCXRIDHJRROVJY-JOZUOZHYSA-M; synonyms (S,S)-bis-(2-oleoyl-sn-glycero)-1-phosphate(1-); (S,S)-bis-[(9Z)-octadecenoyl-sn-glycero]-1-phosphate(1-); (S,S)-bis-[(9Z)-octadecenoylglycero]-1-phosphate(1-); bis[(2S)-3-hydroxy-2-{[(9Z)-octadec-9-enoyl]oxy}propyl] phosphate; ChEBI 139156; reaction: H2O + (S,S)-2-(9Z-octadecenoyl)-sn-glycero-1-phospho-(2'-(9Z-octadecenoyl)-1'-sn-glycerol) => H+ + Oleate + (S,S)-2-(9Z-octadecenoyl)-sn-glycero-1-phospho-(1'-sn-glycerol) (rxn53952)
(S,S)-2-(9Z-octadecenoyl)-sn-glycero-1-phospho-(1'-sn-glycerol) (cpd37951): formula C24H46O9P, charge -1; SMILES CCCCCCCC/C=C\CCCCCCCC(=O)O[C@@H](CO)COP(=O)([O-])OC[C@@H](O)CO; InChIKey UJUVFUFXJONDDC-RXWKEIDKSA-M; synonyms (2S)-2,3-dihydroxypropyl (2S)-3-hydroxy-2-{[(9Z)-octadec-9-enoyl]oxy}propyl phosphate; (S,S)-2-[(9Z)-octadecenoyl]-glycero-1-phospho-1'-glycerol(1-); (S,S)-2-oleoyl-sn-glycero-1-phospho-(1'-sn-glycerol)(1-); ChEBI 139157; reaction: H2O + (S,S)-2-(9Z-octadecenoyl)-sn-glycero-1-phospho-(2'-(9Z-octadecenoyl)-1'-sn-glycerol) => H+ + Oleate + (S,S)-2-(9Z-octadecenoyl)-sn-glycero-1-phospho-(1'-sn-glycerol) (rxn53952)
oleuropein aglycone (cpd37952): formula C19H22O8, charge 0; SMILES C/C=C1/[C@H](O)OC=C(C(=O)OC)[C@H]1CC(=O)OCCc1ccc(O)c(O)c1; InChIKey BIWKXNFEOZXNLX-BBHIFXBUSA-N; synonyms methyl (2R,3E,4S)-4-{2-[2-(3,4-dihydroxyphenyl)ethoxy]-2-oxoethyl}-3-ethylidene-2-hydroxy-3,4-dihydro-2H-pyran-5-carboxylate; ChEBI 139162; reaction: H2O + oleuropein => D-Glucose + oleuropein aglycone (rxn53958)
a 2-hydroxyornithine lipid (cpd37953): formula C10H16N2O6R2, charge 0; SMILES *C(=O)C(O)O[C@H](*)CC(=O)N[C@@H](CCC[NH3+])C(=O)[O-]; ChEBI 139171; reaction: O2 + 2-Oxoglutarate + an N(2)-[(3R)-3-(2-saturated-acyloxy)acyl]-L-ornithine lipid <=> CO2 + Succinate + a 2-hydroxyornithine lipid (rxn53962)
4-hydroxy-4-O-(beta-D-glucuronide)-all-trans-retinoate (cpd37954): formula C26H34O9, charge -2; SMILES CC1=C(/C=C/C(C)=C/C=C/C(C)=C/C(=O)[O-])C(C)(C)CCC1O[C@@H]1O[C@H](C(=O)[O-])[C@@H](O)[C@H](O)[C@H]1O; InChIKey LVCMXFSJTNPFHH-YUJSZCEWSA-L; synonyms 4-(O-beta-D-glucuronosyl)oxy-all-trans-retinoate(2-); 4-(beta-D-glucopyranuronosyloxy)-15-oxidoretinal; 4-(beta-D-glucopyranuronosyloxy)retinoate; all-trans-4-hydroxyretinoate 4-O-(beta-D-glucuronide)(2-); ChEBI 139182; reaction: UDPglucuronate + all-trans-4-Hydroxyretinoic acid <=> UDP + H+ + 4-hydroxy-4-O-(beta-D-glucuronide)-all-trans-retinoate (rxn53965)
all-trans-5,6-epoxyretinoyl-1-O-(beta-D-glucuronate) (cpd37955): formula C26H35O9, charge -1; SMILES CC(/C=C/C12OC1(C)CCCC2(C)C)=C\C=C\C(C)=C\C(=O)O[C@@H]1O[C@H](C(=O)[O-])[C@@H](O)[C@H](O)[C@H]1O; InChIKey BZPOQLONXBJGAZ-WSPRJJCZSA-M; synonyms 1-O-(5,6-epoxyretinoyl)-beta-D-glucuronide(1-); 1-O-(all-trans-5,6-epoxyretinoyl)-beta-D-glucuronate; 1-O-(all-trans-5,6-epoxyretinoyl)-beta-D-glucuronide(1-); 1-O-[(2E,4E,6E,8E)-3,7-dimethyl-9-(2,2,6-trimethyl-7-oxabicyclo[4.1.0]heptan-1-yl)nona-2,4,6,8-tetraenoyl]-beta-D-glucopyranuronate; ChEBI 139184; reaction: UDPglucuronate + all-trans-5,6-Epoxyretinoic acid <=> UDP + all-trans-5,6-epoxyretinoyl-1-O-(beta-D-glucuronate) (rxn53966)
all-trans-4-oxoretinoate 1-O-(beta-D-glucuronate) (cpd37956): formula C26H33O9, charge -1; SMILES CC1=C(/C=C/C(C)=C/C=C/C(C)=C/C(=O)O[C@@H]2O[C@H](C(=O)[O-])[C@@H](O)[C@H](O)[C@H]2O)C(C)(C)CCC1=O; InChIKey SIKFAVWPHMSCBL-QKLNHPSXSA-M; synonyms 1-O-(4-oxoretinoyl)-beta-D-glucuronide(1-); 1-O-(all-trans-4-oxoretinoyl)-beta-D-glucuronate; 1-O-(all-trans-4-oxoretinoyl)-beta-D-glucuronide(1-); 1-O-[(2E,4E,6E,8E)-3,7-dimethyl-9-(2,6,6-trimethyl-3-oxocyclohex-1-en-1-yl)nona-2,4,6,8-tetraenoyl]-beta-D-glucopyranuronate; O(15)-[(2S,3R,4S,5S,6S)-6-carboxylato-3,4,5-trihydroxyoxan-2-yl]-4-oxoretinoic acid; ChEBI 139185; reaction: UDPglucuronate + all-trans-4-Oxoretinoic acid <=> UDP + all-trans-4-oxoretinoate 1-O-(beta-D-glucuronate) (rxn53967)
a secondary nitroalkane (cpd37957): formula CHNO2R2, charge 0; SMILES *C(*)=[N+]([O-])O; synonyms an aci-nitro compound; MetaCyc Aci-Nitro-Compounds, Secondary-Nitroalkanes; ChEBI 139218; reaction: H2O + O2 + a secondary nitroalkane <=> H2O2 + Nitrite + a ketone (rxn49778)
(R,R)-2-(9Z-octadecenoyl)-sn-glycero-3-phospho-(2'-(9Z-octadecenoyl)-3'-sn-glycerol) (cpd37958): formula C42H78O10P, charge -1; SMILES CCCCCCCC/C=C\CCCCCCCC(=O)O[C@H](CO)COP(=O)([O-])OC[C@@H](CO)OC(=O)CCCCCCC/C=C\CCCCCCCC; InChIKey ZCXRIDHJRROVJY-VGHPCWFHSA-M; synonyms (R,R)-bis[(9Z)-octadecenoylglycero]-3-phosphate; (R,R)-bis[2-(9Z-octadecenoyl)-sn-glycero]-3-phosphate(1-); bis(2-oleoyl-sn-glycero)-3-phosphate; bis[(2R)-3-hydroxy-2-{[(9Z)-octadec-9-enoyl]oxy}propyl] phosphate; bis[(9Z)-octadecenoyl-sn-glycero]-3-phosphate; ChEBI 139228; reaction: H2O + (R,R)-2-(9Z-octadecenoyl)-sn-glycero-3-phospho-(2'-(9Z-octadecenoyl)-3'-sn-glycerol) => H+ + Oleate + (R,R)-2-(9Z-octadecenoyl)-sn-glycero-3-phospho-(3'-sn-glycerol) (rxn53969)
(R,R)-2-(9Z-octadecenoyl)-sn-glycero-3-phospho-(3'-sn-glycerol) (cpd37959): formula C24H46O9P, charge -1; SMILES CCCCCCCC/C=C\CCCCCCCC(=O)O[C@H](CO)COP(=O)([O-])OC[C@H](O)CO; InChIKey UJUVFUFXJONDDC-XSZXJSRZSA-M; synonyms (2R)-2,3-dihydroxypropyl (2R)-3-hydroxy-2-{[(9Z)-octadec-9-enoyl]oxy}propyl phosphate; (R,R)-1-hydroxy-2-(9Z-octadecenoyl)-sn-glycero-3-phospho-(3'-sn-glycerol)(1-); (R,R)-2-oleoylglycero-3-phospho-(3'-sn-glycerol)(1-); LPG(0:0/18:1(9Z)) (R,R)(1-); ChEBI 139230; reaction: H2O + (R,R)-2-(9Z-octadecenoyl)-sn-glycero-3-phospho-(2'-(9Z-octadecenoyl)-3'-sn-glycerol) => H+ + Oleate + (R,R)-2-(9Z-octadecenoyl)-sn-glycero-3-phospho-(3'-sn-glycerol) (rxn53969)
6beta-hydroxycortisone (cpd37963): formula C21H28O6, charge 0; SMILES C[C@]12CCC(=O)C=C1[C@H](O)C[C@@H]1[C@@H]2C(=O)C[C@@]2(C)[C@H]1CC[C@]2(O)C(=O)CO; InChIKey BCHHPSBWEQCAPG-WTCKOWDJSA-N; synonyms 6beta,17,21-trihydroxypregn-4-ene-3,11,20-trione; 6beta-17alpha,21-trihydroxypregn-4-ene-3,11,20-trione; ChEBI 139269; reaction: O2 + Cortisone + reduced [NADPH--hemoprotein reductase] <=> H2O + H+ + 6beta-hydroxycortisone + oxidized [NADPH--hemoprotein reductase] (rxn53976)
6beta-hydroxycortisol (cpd37964): formula C21H30O6, charge 0; SMILES C[C@]12CCC(=O)C=C1[C@H](O)C[C@@H]1[C@@H]2[C@@H](O)C[C@@]2(C)[C@H]1CC[C@]2(O)C(=O)CO; InChIKey GNFTWPCIRXSCQF-UJXAPRPESA-N; synonyms (6beta,11beta)-6,11,17,21-tetrahydroxypregn-4-ene-3,20-dione; 6beta,11beta,17,21-tetrahydroxypregn-4-ene-3,20-dione; 6beta,11beta,17alpha,21-tetrahydroxypregn-4-ene-3,20-dione; 6beta-HO-cortisol; 6beta-OH-cortisol; NSC 76163; ChEBI 139271; reaction: O2 + Cortisol + reduced [NADPH--hemoprotein reductase] <=> H2O + H+ + 6beta-hydroxycortisol + oxidized [NADPH--hemoprotein reductase] (rxn53975)
calcitriol 25-O-(beta-D-glucuronide) (cpd37965): formula C33H51O9, charge -1; SMILES C=C1/C(=C\C=C2/CCC[C@]3(C)[C@@H]([C@H](C)CCCC(C)(C)O[C@@H]4O[C@H](C(=O)[O-])[C@@H](O)[C@H](O)[C@H]4O)CC[C@@H]23)C[C@@H](O)C[C@@H]1O; InChIKey UBEXJJQDSPZXNL-BHNPUNFPSA-M; synonyms (1S,3R,5Z,7E)-9,10-secocholesta-5,7,10(19)-triene-1,3-diol-25-yl beta-D-glucopyranosiduronate; (6R)-6-[(1R,3aS,4E,7aR)-4-{(2Z)-2-[(3S,5R)-3,5-dihydroxy-2-methylidenecyclohexylidene]ethylidene}-7a-methyloctahydro-1H-inden-1-yl]-2-methylheptan-2-yl beta-D-glucopyranosiduronate; 1alpha,25-dihydroxyvitamin D3 25-O-(beta-D-glucuronate); 1alpha,25-dihydroxyvitamin D3 25-O-(beta-D-glucuronide)(1-); ChEBI 139274; reaction: UDPglucuronate + Calcitriol <=> UDP + H+ + calcitriol 25-O-(beta-D-glucuronide) (rxn53977)
calcidiol 25-O-(beta-D-glucuronide) (cpd37966): formula C33H51O8, charge -1; SMILES C=C1CC[C@H](O)C/C1=C/C=C1\CCC[C@]2(C)[C@@H]([C@H](C)CCCC(C)(C)O[C@@H]3O[C@H](C(=O)[O-])[C@@H](O)[C@H](O)[C@H]3O)CC[C@@H]12; InChIKey RQQPJTROOXJOLQ-IBWLQHGESA-M; synonyms (3S,5Z,7E)-9,10-secocholesta-5,7,10(19)-trien-3-ol 25-yl beta-D-glucopyranosiduronate; (6R)-6-[(1R,3aS,4E,7aR)-4-{(2Z)-2-[(5S)-5-hydroxy-2-methylidenecyclohexylidene]ethylidene}-7a-methyloctahydro-1H-inden-1-yl]-2-methylheptan-2-yl beta-D-glucopyranosiduronate; 25-hydroxyvitamin D3 25-O-(beta-D-glucuronate); 25-hydroxyvitamin D3 25-O-(beta-D-glucuronide)(1-); calcidiol 25-O-(beta-D-glucuronide)(1-); ChEBI 139277; reaction: UDPglucuronate + Calcidiol <=> UDP + H+ + calcidiol 25-O-(beta-D-glucuronide) (rxn53978)
calcidiol 3-O-(beta-D-glucuronide) (cpd37967): formula C33H51O8, charge -1; SMILES C=C1CC[C@H](O[C@@H]2O[C@H](C(=O)[O-])[C@@H](O)[C@H](O)[C@H]2O)C/C1=C/C=C1\CCC[C@]2(C)[C@@H]([C@H](C)CCCC(C)(C)O)CC[C@@H]12; InChIKey RYOQRDXVFJRWFJ-VIVSZJOJSA-M; synonyms (1S,3Z)-3-[(2E)-2-{(1R,3aS,7aR)-1-[(2R)-6-hydroxy-6-methylheptan-2-yl]-7a-methyloctahydro-4H-inden-4-ylidene}ethylidene]-4-methylidenecyclohexyl beta-D-glucopyranosiduronate; 25-hydroxyvitamin D3 3-O-(beta-D-glucuronate); 25-hydroxyvitamin D3 3-O-(beta-D-glucuronide)(1-); calcidiol 3-O-(beta-D-glucuronide)(1-); ChEBI 139278; reaction: UDPglucuronate + Calcidiol <=> UDP + H+ + calcidiol 3-O-(beta-D-glucuronide) (rxn53979)
a chlorophyll (cpd37968): formula C49H58MgN4O5R4, charge 0; SMILES *C1=C(*)C2=[N+]3C1=Cc1c(*)c(*)c4[n]1[Mg-2]31[n]3c(c(C)c5c3=C(C3=[N+]1C(=C4)[C@@H](C)[C@@H]3CCC(=O)OC/C=C(\C)CCC[C@H](C)CCC[C@H](C)CCCC(C)C)C(C(=O)OC)C5=O)=C2; ChEBI 139291; reaction: H2O + a chlorophyll <=> H+ + Phytol + a chlorophyllide (rxn49288)
a chlorophyllide (cpd37969): formula C29H19MgN4O5R4, charge -1; SMILES *C1=C(*)C2=[N+]3C1=Cc1c(*)c(*)c4[n]1[Mg-2]31[n]3c(c(C)c5c3=C(C3=[N+]1C(=C4)[C@@H](C)[C@@H]3CCC(=O)[O-])C(C(=O)OC)C5=O)=C2; ChEBI 139292; reaction: H2O + a chlorophyll <=> H+ + Phytol + a chlorophyllide (rxn49288)